Reaction: Apoprotein [acyl carrier protein] (MNXM2214) + (R)-4'-phosphopantetheine (MNXM373) = ACP (MNXM740696) + H2O (WATER)
Not balanced or not checked.
Compounds:
- Apoprotein [acyl carrier protein] (MNXM2214; biggM:apoACP)
- (R)-4'-phosphopantetheine (MNXM373; chebi:61723), C11H21N2O7PS, charge -2, SMILES CC(C)(COP(=O)([O-])[O-])[C@@H](O)C(=O)NCCC(=O)NCCS
- ACP (MNXM740696; seedM:cpd11493)
- H2O (WATER; mnx:WATER), H2O, charge 0, SMILES [H]O[H]

The same reaction in each source database:
- ModelSEED: H2O + ACP = 2 H+ + Phosphopantetheine + apo-ACP
- ModelSEED: H2O + ACP = 2 H+ + Phosphopantetheine + apoprotein [acyl carrier protein]

Names: [Acyl-carrier-protein] 4'-pantetheine-phosphohydrolase; ACP hydrolyase; ACP phosphodiesterase; AcpH; R01623; [acyl-carrier-protein] 4'-pantetheine-phosphohydrolase; [acyl-carrier-protein] phosphodiesterase; holo-[acyl-carrier protein] 4'-pantetheine-phosphohydrolase; holo-[acyl-carrier-protein] 4'-pantetheine-phosphohydrolase; ACPpds
EC numbers: 3.1.4.14 ([acyl-carrier-protein] phosphodiesterase)
Source identifiers: ModelSEED rxn06022, ModelSEED rxn30542
MetaNetX MNXR152861
